indeno(1,2,3-cd)pyrene
Caenorhabditis elegans, Comparative Toxicogenomics Database, MeSH C041508

Interactions in context:
- [benz(a)anthracene co-treated with benzo(b)fluoranthene co-treated with benzo(k)fluoranthene co-treated with Benzo(a)pyrene co-treated with indeno(1,2,3-cd)pyrene co-treated with 1,12-benzoperylene co-treated with 1,2,5,6-dibenzanthracene] results in decreased expression of AMA-1 mRNA (PMID 21381052)
- [benz(a)anthracene co-treated with benzo(b)fluoranthene co-treated with benzo(k)fluoranthene co-treated with Benzo(a)pyrene co-treated with indeno(1,2,3-cd)pyrene co-treated with 1,12-benzoperylene co-treated with 1,2,5,6-dibenzanthracene] results in decreased expression of HSP-90 mRNA (PMID 21381052)
- [benz(a)anthracene co-treated with benzo(b)fluoranthene co-treated with benzo(k)fluoranthene co-treated with Benzo(a)pyrene co-treated with indeno(1,2,3-cd)pyrene co-treated with 1,12-benzoperylene co-treated with 1,2,5,6-dibenzanthracene] results in decreased expression of VIT-5 mRNA (PMID 21381052)
